# PTGIR-TBXA2Ralpha complex

Organism: Homo sapiens
Source: CORUM
Cell line: HEK293 cells
Purification: bioluminescence resonance energy transfer
Reference: PMID 20522800

Prostacyclin and thromboxane mediate opposing cardiovascular effects through their receptors, the prostacyclin receptor (IP) and thromboxane receptor (TP). Compared with the IP alone, IP(R212C) displayed reduced cAMP generation and increased endoplasmic reticulum localization but underwent normal homo- and heterodimerization. When the IP(R212C) and IP were coexpressed, a dominant negative action of the variant was evident with enhanced wild-type IP localization to the endoplasmic reticulum and reduced agonist-dependent signaling. Further, the TPalpha activation response, which was shifted from inositol phosphate to cAMP generation following IPTPalpha heterodimerization, was normalized when the TPalpha instead dimerized with IP(R212C) (PMID: 20522800). TBXA2R is alternatively spliced, the variant in this complex is variant alpha.

Subunits (2):
- TBXA2R (thromboxane A2 receptor): Thromboxane A2 receptor
- PTGIR (prostaglandin I2 receptor): Prostacyclin receptor

Functions: thromboxane A2 receptor activity; G protein-coupled receptor signaling pathway; prostacyclin receptor activity
Disease: Individuals heterozygous for an IP variant, IP(R212C), displayed exaggerated loss of platelet IP responsiveness and accelerated cardiovascular disease (PMID: 20522800).
